Reactions recorded in ECMDB (Escherichia coli K-12 MG1655)

Adenosine triphosphate + Water + KDO(2)-lipid IV(A) => ADP + Hydrogen ion + Phosphate + KDO(2)-lipid IV(A) (PMID 21988831); enzyme: b3200 and b3201 and b3199 and b4261 and b4262
Adenosine triphosphate + Water + Phosphoethanolamine KDO(2)-lipid (A) => ADP + Hydrogen ion + Phosphate + Phosphoethanolamine KDO(2)-lipid (A) (PMID 21988831); enzyme: b3200 and b3201 and b3199 and b4261 and b4262
5 Hydrogen ion + 3 NADH + Nitrite => 2 Water + 3 NAD + Ammonium (PMID 21988831); enzyme: b3365 and b3366
Adenosine triphosphate + Water + Ribose => ADP + Hydrogen ion + Phosphate + Ribose (PMID 21988831); enzyme: b3749 and b3751 and b3750 and b3748
Adenosine triphosphate + Water + Ribose => ADP + Hydrogen ion + Phosphate + Ribose (PMID 21988831); enzyme: b4087 and b4088 and b4086
Adenosine triphosphate + Water + D-Allose => ADP + D-Allose + Hydrogen ion + Phosphate (PMID 21988831); enzyme: b4087 and b4088 and b4086
Adenosine triphosphate + Water + Glycerophosphocholine => ADP + Glycerophosphocholine + Hydrogen ion + Phosphate (PMID 21988831); enzyme: b3452 and b3453 and b3450 and b3451
Adenosine triphosphate + Water + Glycerylphosphorylethanolamine => ADP + Glycerylphosphorylethanolamine + Hydrogen ion + Phosphate (PMID 21988831); enzyme: b3452 and b3453 and b3450 and b3451
Adenosine triphosphate + Water + Glycerol 3-phosphate => ADP + Glycerol 3-phosphate + Hydrogen ion + Phosphate (PMID 21988831); enzyme: b3452 and b3453 and b3450 and b3451
Adenosine triphosphate + Water + Glycerol 2-phosphate => ADP + Glycerol 2-phosphate + Hydrogen ion + Phosphate (PMID 21988831); enzyme: b3452 and b3453 and b3450 and b3451
Adenosine triphosphate + Water + Glycerophosphoglycerol => ADP + Glycerophosphoglycerol + Hydrogen ion + Phosphate (PMID 21988831); enzyme: b3452 and b3453 and b3450 and b3451
Adenosine triphosphate + Water + Glycerophosphoserine => ADP + Glycerophosphoserine + Hydrogen ion + Phosphate (PMID 21988831); enzyme: b3452 and b3453 and b3450 and b3451
Adenosine triphosphate + Water + Sn-Glycero-3-phospho-1-inositol => ADP + Sn-Glycero-3-phospho-1-inositol + Hydrogen ion + Phosphate (PMID 21988831); enzyme: b3452 and b3453 and b3450 and b3451
Arsenate + 2 Glutathione => Arsenite + Glutathione disulfide + Water (PMID 21988831); enzyme: b3503 and b1064
Adenosine triphosphate + Water + D-Xylose => ADP + Hydrogen ion + Phosphate + D-Xylose (PMID 21988831); enzyme: b3566 and b3567 and b3568
Phosphoenolpyruvic acid + Mannitol => Sorbitol-6-phosphate + Pyruvic acid (PMID 21988831); enzyme: b3599 and b2415 and b2416
Adenosine triphosphate + Water + Phosphate => ADP + Hydrogen ion + 2 Phosphate (PMID 21988831); enzyme: b3726 and b3725 and b3727 and b3728
1-Deoxy-D-xylulose 5-phosphate + NAD + O-Phospho-4-hydroxy-L-threonine => Carbon dioxide + Hydrogen ion + 2 Water + NADH + Pyridoxine 5'-phosphate + Phosphate (PMID 21988831); enzyme: b0052 and b2564
(enterobacterial common antigen)x2 undecaprenyl-diphosphate + Undecaprenyl-diphospho N-acetylglucosamine-N-acetylmannosaminuronate-N-acetamido-4,6-dideoxy-D-galactose => (enterobacterial common antigen)x3 undecaprenyl-diphosphate + Hydrogen ion + Undecaprenyl diphosphate (PMID 21988831); enzyme: b3793 and b3785
(enterobacterial common antigen)x3 undecaprenyl-diphosphate + Undecaprenyl-diphospho N-acetylglucosamine-N-acetylmannosaminuronate-N-acetamido-4,6-dideoxy-D-galactose => (enterobacterial common antigen)x4 undecaprenyl-diphosphate + Hydrogen ion + Undecaprenyl diphosphate (PMID 21988831); enzyme: b3793 and b3785
2 Undecaprenyl-diphospho N-acetylglucosamine-N-acetylmannosaminuronate-N-acetamido-4,6-dideoxy-D-galactose => (enterobacterial common antigen)x2 undecaprenyl-diphosphate + Hydrogen ion + Undecaprenyl diphosphate (PMID 21988831); enzyme: b3793 and b3785
Adenosine triphosphate + FADH2 + 2 Iron + Water + SufBCD scaffold complex + 2 SufSE with bound sulfur => ADP + FAD + 7 Hydrogen ion + Phosphate + SufBCD with bound [2Fe-2S] cluster + 2 SufSE sulfur acceptor complex (PMID 21988831); enzyme: b3807 and b1683 and b1682 and b1681 and b1679 and b1680
Adenosine triphosphate + FADH2 + 2 Iron + Water + SufBCD with bound [2Fe-2S] cluster + 2 SufSE with bound sulfur => ADP + FAD + 7 Hydrogen ion + Phosphate + SufBCD with two bound [2Fe-2S] clusters + 2 SufSE sulfur acceptor complex (PMID 21988831); enzyme: b3807 and b1683 and b1682 and b1681 and b1679 and b1680
FADH2 + 2 Iron + 2 IscS with bound sulfur + IscU scaffold protein => FAD + 6 Hydrogen ion + 2 IscS sulfur acceptor protein + IscU with bound [2Fe-2S] cluster (PMID 21988831); enzyme: b3807 and b2530 and b2529
FADH2 + 2 Iron + 2 IscS with bound sulfur + IscU with bound [2Fe-2S] cluster => FAD + 6 Hydrogen ion + 2 IscS sulfur acceptor protein + IscU with two bound [2Fe-2S] clusters (PMID 21988831); enzyme: b3807 and b2530 and b2529
Adenosine triphosphate + Water + Thiamine => ADP + Hydrogen ion + Phosphate + Thiamine (PMID 21988831); enzyme: b0068 and b0067 and b0066
Ubiquinone-8 + periplasmic protein disulfide isomerase I (reduced) => Ubiquinol-8 + periplasmic protein disulfide isomerase I (oxidized) (PMID 21988831); enzyme: b3860 and b1185
Menaquinone 8 + periplasmic protein disulfide isomerase I (reduced) => Menaquinol 8 + periplasmic protein disulfide isomerase I (oxidized) (PMID 21988831); enzyme: b3860 and b1185
Adenosine triphosphate + Water + D-Maltose => ADP + Hydrogen ion + D-Maltose + Phosphate (PMID 21988831); enzyme: b4034 and b4033 and b4032 and b4035
Adenosine triphosphate + Water + Maltotriose => ADP + Hydrogen ion + Maltotriose + Phosphate (PMID 21988831); enzyme: b4034 and b4033 and b4032 and b4035
Adenosine triphosphate + Water + Maltotetraose => ADP + Hydrogen ion + Maltotetraose + Phosphate (PMID 21988831); enzyme: b4034 and b4033 and b4032 and b4035
Adenosine triphosphate + Water + 1,4-alpha-D-glucan => 1,4-alpha-D-glucan + ADP + Hydrogen ion + Phosphate (PMID 21988831); enzyme: b4034 and b4033 and b4032 and b4035
Adenosine triphosphate + Water + Maltohexaose => ADP + Hydrogen ion + Maltohexaose + Phosphate (PMID 21988831); enzyme: b4034 and b4033 and b4032 and b4035
Adenosine triphosphate + Water + Maltopentaose => ADP + Hydrogen ion + Maltopentaose + Phosphate (PMID 21988831); enzyme: b4034 and b4033 and b4032 and b4035
3 Ubiquinol-8 + 2 Hydrogen ion + Nitrite => 3 Ubiquinone-8 + 2 Water + Ammonium (PMID 21988831); enzyme: b4070 and b4071 and b4072 and b4073
3 Menaquinol 8 + 2 Hydrogen ion + Nitrite => 3 Menaquinone 8 + 2 Water + Ammonium (PMID 21988831); enzyme: b4070 and b4071 and b4072 and b4073
Fumaric acid + Menaquinol 8 => Menaquinone 8 + Succinic acid (PMID 21988831); enzyme: b4151 and b4152 and b4153 and b4154
2-Demethylmenaquinol 8 + Fumaric acid => 2-Demethylmenaquinone 8 + Succinic acid (PMID 21988831); enzyme: b4151 and b4152 and b4153 and b4154
Adenosine triphosphate + Water + Fe(III)dicitrate => ADP + 2 Citric acid + Fe3+ + Hydrogen ion + Phosphate (PMID 21988831); enzyme: b4290 and b4289 and b4288 and b4287
Coenzyme A + NAD + Pyruvic acid => Acetyl-CoA + Carbon dioxide + NADH (PMID 21988831); enzyme: b0114 and b0115 and b0116
alpha-Ketoglutarate + Coenzyme A + NAD => Carbon dioxide + NADH + Succinyl-CoA (PMID 21988831); enzyme: b0116 and b0726 and b0727
Water + Maltotetraose => D-Glucose + Maltotriose (PMID 21988831)
PG(15:0/17:0cycw7c) + PE(15:0/17:0cycw7c) => Ethanolamine + CL(15:0cyclo/17:0cycw7c/17:0cycw7c/14:0) (PW_R004016)
PE(15:0/17:0cycw7c) + PG(15:0/17:0cycw7c) => Ethanolamine + CL(15:0cyclo/17:0cycw7c/17:0cycw7c/15:0cyclo) (PW_R004017)
PG(15:0/16:1) + PE(17:0cycw7c/17:0cycw7c) => Ethanolamine + CL(15:0cyclo/17:0cycw7c/17:0cycw7c/16:0) (PW_R004018)
PE(17:0cycw7c/17:0cycw7c) + PG(15:0/16:1) => Ethanolamine + CL(15:0cyclo/17:0cycw7c/17:0cycw7c/16:1(9Z)) (PW_R004019)
PE(17:0cycw7c/17:0cycw7c) + PG(15:0/17:0cycw7c) => Ethanolamine + CL(15:0cyclo/17:0cycw7c/17:0cycw7c/17:0cycw7c) (PW_R004020)
PG(17:0/17:0) + PE(18:1(9Z)/15:0) => Ethanolamine + CL(15:0cyclo/17:0cycw7c/17:0cycw7c/18:1(9Z)) (PW_R004022)
PE(15:0/17:0cycw7c) + PG(17:0/19:0) => Ethanolamine + CL(15:0cyclo/17:0cycw7c/17:0cycw7c/19:0cycv8c) (PW_R004024)
PG(17:0/17:0) + PE(18:1(9Z)/15:0) => Ethanolamine + CL(15:0cyclo/17:0cycw7c/18:1(9Z)/17:0cycw7c) (PW_R004026)
PG(18:1(9Z)/18:1(9Z)) + PE(15:0/17:0cycw7c) => Ethanolamine + CL(15:0cyclo/17:0cycw7c/18:1(9Z)/18:1(9Z)) (PW_R004027)
PG(17:0/19:0) + PE(15:0/17:0cycw7c) => Ethanolamine + CL(15:0cyclo/17:0cycw7c/19:0cycv8c/17:0cycw7c) (PW_R004028)
Water + Maltoheptaose => D-Glucose + Maltohexaose (PMID 21988831)
PG(15:0cyclo/14:0(3-OH)) + PE(18:1(9Z)/15:0) => Ethanolamine + CL(15:0cyclo/18:1(9Z)/14:0/15:0cyclo) (PW_R004029)
PG(18:1(9Z)/18:1(9Z)) + PE(15:0cyclo/14:0(3-OH)) => Ethanolamine + CL(15:0cyclo/18:1(9Z)/14:0/18:1(9Z)) (PW_R004030)
PG(15:0/14:0(3-OH)) + PE(18:1(9Z)/15:0) => Ethanolamine + CL(15:0cyclo/18:1(9Z)/15:0cyclo/14:0) (PW_R004032)
PE(15:0/18:1(9Z)) + PG(15:0/17:0cycw7c) => Ethanolamine + CL(15:0cyclo/18:1(9Z)/15:0cyclo/17:0cycw7c) (PW_R004033)
PG(18:1(9Z)/18:1(9Z)) + PE(15:0/15:0) => Ethanolamine + CL(15:0cyclo/18:1(9Z)/15:0cyclo/18:1(9Z)) (PW_R004034)
PE(15:0/18:1(9Z)) + PG(15:0/19:iso) => Ethanolamine + CL(15:0cyclo/18:1(9Z)/15:0cyclo/19:0cycv8c) (PW_R004035)
PG(16:0/16:0) + PE(15:0/18:1(9Z)) => Ethanolamine + CL(15:0cyclo/18:1(9Z)/16:0/16:0) (PW_R004036)